EC 2.7.11.13: protein kinase C (BRENDA) (part 4 of 10)
KM in Homo sapiens: kinetics [Grodsky 2006]; 0.0093 mM for ATP (pH 7.4, 37°C, recombinant wild-type isozyme PKCalpha) [Abeyweera 2007]; 0.0124 mM for N6-phenyl-ATP (pH 7.4, 37°C, recombinant isozyme PKCalpha mutant M417A) [Abeyweera 2007]; 0.0828 mM for ATP (pH 7.4, 37°C, recombinant isozyme PKCalpha mutant M417A) [Abeyweera 2007]; binding kinetics of PKC isozymes to hypericin and phorbol esters, overview [Kocanova 2006]; 0.0166 mM for FKKQGSFAKKK (isozyme PKCeta, in 20 mM Tris-HCl, pH 7.5, 10 mM MgCl2, and 0.1 mM CaCl2, at 25°C) [Kang 2008]; 0.0174 mM for FKKQGSFAKKK (isozyme PKCalpha, in 20 mM Tris-HCl, pH 7.5, 10 mM MgCl2, and 0.1 mM CaCl2, at 25°C) [Kang 2008]; 0.0205 mM for FKKQGSFAKKK (isozyme PKCzeta, in 20 mM Tris-HCl, pH 7.5, 10 mM MgCl2, and 0.1 mM CaCl2, at 25°C) [Kang 2008]; 0.0229 mM for FKKQGSFAKKK (isozyme PKCepsilon, in 20 mM Tris-HCl, pH 7.5, 10 mM MgCl2, and 0.1 mM CaCl2, at 25°C) [Kang 2008]; 0.0258 mM for FKKQGSFAKKK (isozyme PKCiota/lambda, in 20 mM Tris-HCl, pH 7.5, 10 mM MgCl2, and 0.1 mM CaCl2, at 25°C) [Kang 2008]; 0.034 mM for FKKQGSFAKKK (isozyme PKCtheta, in 20 mM Tris-HCl, pH 7.5, 10 mM MgCl2, and 0.1 mM CaCl2, at 25°C) [Kang 2008]; 0.0347 mM for FKKQGSFAKKK (isozyme PKCgamma, in 20 mM Tris-HCl, pH 7.5, 10 mM MgCl2, and 0.1 mM CaCl2, at 25°C) [Kang 2008]; 0.0356 mM for FKKQGSFAKKK (isozyme PKCbetaI, in 20 mM Tris-HCl, pH 7.5, 10 mM MgCl2, and 0.1 mM CaCl2, at 25°C) [Kang 2008]; 0.0422 mM for FKKQGSFAKKK (isozyme PKCdelta, in 20 mM Tris-HCl, pH 7.5, 10 mM MgCl2, and 0.1 mM CaCl2, at 25°C) [Kang 2008]; 0.0599 mM for FKKQGSFAKKK (isozyme PKCbetaII, in 20 mM Tris-HCl, pH 7.5, 10 mM MgCl2, and 0.1 mM CaCl2, at 25°C) [Kang 2008]; 0.00009626 mM for ATP (at pH 7.5 and 30°C) [Meng 2019a]; 0.01561 mM for casein kinase 1delta (at pH 7.5 and 30°C) [Meng 2019a]; kinetic parameters of wild type and mutant full-length and truncated GST-CK1delta fusion proteins [Meng 2019b]; 0.00009141 mM for ATP (pH 7.5, 30°C, T176A mutant GST-CK1delta fusion protein) [Meng 2019b]; 0.0000963 mM for ATP (pH 7.5, 30°C, full-length GST-CK1delta fusion protein) [Meng 2019b]
kcat in Homo sapiens: 0.136 s-1 for casein kinase 1delta (at pH 7.5 and 30°C) [Meng 2019a]; kinetic parameters of wild type and mutant full-length and truncated GST-CK1delta fusion proteins [Meng 2019b]
Function in Homo sapiens: physiological function (PKC plays a protective role in cells exposed to cadmium, as its early activation by 4beta-phorbol 12-myristate 13-acetate reduces both delayed extracellular signal-related kinase activation and cadmium toxicity, whereas blocking its activity has the opposite effect) [Martin 2010]; malfunction (knockdown of PKCalpha almost completely reduces myristoylated alanine-rich C kinase substrate phosphorylation, indicating that PKCalpha is responsible for the majority of phosphorylated myristoylated alanine-rich C kinase substrate in the cells) [Cai 2010]; physiological function (PKCeta activates NF-kappaB in MCF-7 cells by activating the IkappaB kinase (IKK) and the degradation of IkappaB. PKCeta enhances the nuclear translocation and transactivation of NF-kappaB under non-stressed conditions and in response to the anticancer drug camptothecin) [Raveh-Amit 2011]; malfunction (depletion of PKCepsilon in human endothelial cells reduces expression of the cytoprotective genes A1, A20 and Bcl-2. Constitutively active PKCepsilon expressed in human endothelial cells increases mRNA and protein levels of these cytoprotective genes, with up-regulation dependent upon ERK1/2 (extracellular-signal regulated kinase 1/2) activation) [Dumont 2012]; physiological function (PKCepsilon plays an important role as an upstream regulator of endothelial cytoprotection through both the specific induction of protective genes, as well as suppression of pro-inflammatory responses) [Dumont 2012]; physiological function (Rab11 phosphorylation might be implicated in recycling transport regulation) [Pavarotti 2012]; malfunction (knockdown of PKCdelta accelerates T-cell receptor-induced NF-kappaB activation and IL-2 secretion, suggesting an inhibitory role of PKCdelta in T-cell receptor-mediated NF-kappaB activation. PKCdelta inhibits T-cell receptor-induced NF-kappaB activation by steric hindrance of recruiting TRAF6 to CARMA1 signalosome) [Liu 2012]; malfunction (overexpression of PKCdelta inhibits CARMA1-mediated NF-kappaB activation) [Liu 2012]; physiological function (PKCzeta kinase inhibition reduces CSF-1 supported mitogenesis in 32D.R cells. Its overexpression increases CSF-1 mitogenic responsiveness. PKCzeta's promotion of mitogenic signaling in 32D.R cells is independent of NF-kB. In primary murine bone marrow derived macrophages (BMMs), PKCzeta inhibition has a more modest effect on CSF-1 dependent mitogenesis, and, pan-PKC inhibition has a paradoxically enhancing effect on MEK-Erk phosphorylation. Thus the importance of PKCzeta in the control of CSF-1 mediated MEKErk activity and mitogenesis depends on differentiation stage) [Lee 2011]
Function in Homo sapiens: physiological function (phosphorylation of Galpha-interacting, vesicle-associated protein (GIV) by PKCtheta inhibits GIV's guanine exchange factor (GEF) function and generates a unique negative feedback loop for downregulating the GIV-Gi axis of prometastatic signaling downstream of multiple ligand-activated receptors) [Lopez-Sanchez 2013]; metabolism (overexpression of the enzyme isoforms: PKCalpha, PKCbeta, and PKCtheta, but not PKCgamma, stimulates protein kinase CK2 activity) [Lee 2016]; metabolism (site-specific phosphorylation of casein kinase 1delta by the enzyme contributes to fine-tuning of casein kinase 1delta activity) [Meng 2019a]; physiological function (protein kinase C delta is an important regulator of apoptosis. PKCdelta binds directly to the pro-apoptotic protein Smac through its regulatory domain. The PKCdelta-Smac complex dissociates during induction of apoptosis) [Holmgren 2016]
Expression in Homo sapiens: down-regulated (prolonged PKC activation by phorbol esters is downregulates PKC for at least 24 h) [Martin 2010]; up-regulated (knockdown of diacylglycerol kinase delta enhances PKCalpha activity) [Cai 2010]
Localisation in Homo sapiens: membrane (bound to via second messengers and phorbol esters, the ligand-binding domains are required for membrane targeting) [Violin 2003]; cytoplasm [Crosby 2003]; PKCdelta is translocated from cytosol to plasma membrane in platelets activated by the snake venom alboaggregin-A [Crosby 2003]; plasma membrane [Crosby 2003]; membrane (translocation) [Chen 2004]; cytosol (translocation of PKCgamma from cytosol to membrane) [Uchino 2004]; plasma membrane (translocation of PKCgamma from cytosol to membrane, PKCgamma oscillates on the membrane induced by glutamate and activated metabotropic glutamate receptor 5, overview) [Uchino 2004]; cytoplasm (non-activated PKCbetaII and PKCbetaI) [Becker 2004]; endosome (activated PKCbetaII and PKCbetaI are translocated from cytosol, juxtanuclear location, isozyme-specific translocation of PKCbetaII and not PKCbetaI to a juxtanuclear subset of recycling endosomes, involvement of phospholipase D) [Becker 2004]; subcellular distribution of isozymes PKCbetaII and PKCbetaI [Becker 2004]; plasma membrane (activated PKCbetaII and PKCbetaI are translocated from cytosol) [Becker 2004]; isozyme PKCtheta is recruited to the plasma membrane by a cytoskeleton-dependent mechanism regulating the Rac-1 guanine nucelotide exchange protein Vav-1 [Spitaler 2004]; plasma membrane (PKC is recruited by other kinases) [Spitaler 2004]; cytoplasm (isozyme PKCdelta) [Kamimura 2004]; cytosol [Li 2006, Baskar 2008]; membrane [Li 2006]; quantitative determination of membrane translocation of isozymes under hypoxic conditions in neuroblastoma SH-SY5Y cells, overview [Li 2006]; perinuclear space [Li 2006]; endoplasmic reticulum [Chwae 2007]; Golgi apparatus [Chwae 2007]; intracellular (localization of PKC isozymes alpha, delta, and gamma, is influenced by hypericin, high affinity binding and interaction with the C1B domain of PKC, molecular modeling) [Kocanova 2006]; nucleus [Baskar 2008]
Source tissue in Homo sapiens: lung [Kemp 1991, Bacher 1992, Bacher 1991, Selbie 1993, Chang 1993]; AGS cell (AGS-B cell) [Sturany 2001]; HL-60 cell [Sturany 2001]; hematopoietic cell (hematopoietic stemcell and hemopoietic progenitor cells) [Zhang 2000]; leukocyte [Obeid 1992]; cell culture (PR-17 cells and wild-type HL-60 cells) [McSwine-Kennick 1991]; heart [Bacher 1992, Bacher 1991, Budas 2007]; skin [Bacher 1992, Bacher 1991, Kang 2008]; cell culture (epidermoid carcinoma line A431) [Bacher 1991]; brain [Selbie 1993, Chang 1993, Li 2006, Sampson 2006]; cell culture (insulin-secreting cell line RINm5F) [Selbie 1993]; pancreatic islet [Selbie 1993]; blood platelet [Chang 1993]; megakaryoblast [Chang 1993]; skeletal muscle [Chang 1993, Sampson 2006]; hematopoietic cell (enzyme is predominantly expressed in) [Baier 1993]; frontal cortex [Barbee 1993]; kidney [Johannes 1994]; hippocampus [Mukai 1994]; artery (coronary) [Meyer 2005]; endothelial cell (from coronary artery) [Meyer 2005]; HeLa cell [Violin 2003, Caunt 2008, Cai 2010, Lopez-Sanchez 2013, Van Wandelen 2013]; blood platelet (isozyme PKCdelta) [Crosby 2003]; commercial preparation (recombinant PKCalpha) [Chen 2004, Ranganathan 2004]; HEK-293 cell [Uchino 2004, Conner 2010, Martin 2010, Lee 2016, Meng 2019a]; fibroblast [Ranganathan 2004, Budas 2007, Sampson 2006, Baskar 2008]; WI-38 cell (fibroblast cell line) [Ranganathan 2004]; epithelium [Nozawa 2004, Li 2006]; gastric epithelial cell [Nozawa 2004]; MKN-45 cell [Nozawa 2004]; B-lymphocyte [Spitaler 2004]; T-lymphocyte [Spitaler 2004]; B-cell lymphoma cell [Kamimura 2004]; Burkitt lymphoma cell (high expression of isozyme PKCalpha in most cell lines, overview) [Kamimura 2004]; cerebellum (isozyme PKCgamma) [Kamimura 2004]; DAUDI cell (Burkitt lymphoma cell line) [Kamimura 2004]; FL-18 cell (follicular lymphoma cell line) [Kamimura 2004]; FL-218 cell (follicular lymphoma cell line) [Kamimura 2004]; HBL-1 cell (diffuse large B-cell lymphoma cell line) [Kamimura 2004]; HBL-10 cell (Burkitt lymphoma cell line) [Kamimura 2004]; HBL-11 cell (myeloma cell line) [Kamimura 2004]; HBL-2 cell (diffuse large B-cell lymphoma cell line) [Kamimura 2004]; HBL-3 cell (precursor T-lymphoblastic leukemia cell line) [Kamimura 2004]; HBL-4 cell (Burkitt lymphoma cell line) [Kamimura 2004]; HBL-5 cell (Burkitt lymphoma cell line) [Kamimura 2004]; HBL-6 cell (diffuse large B-cell lymphoma cell line) [Kamimura 2004]; HBL-7 cell (Burkitt lymphoma cell line) [Kamimura 2004]
Source tissue in Homo sapiens: HBL-8 cell (Burkitt lymphoma cell line) [Kamimura 2004]; HBL-9 cell (Burkitt lymphoma cell line) [Kamimura 2004]; JURKAT cell (isozyme PKCalpha) [Kamimura 2004]; Kobayashi cell (Burkitt lymphoma cell line) [Kamimura 2004]; lymphoma cell [Kamimura 2004]; expression analysis of isozymes alpha, betaII, gamma, and delta in reactive lymphoid tissues, B-cell lymphoma and lymphoma cell lines, overview [Kamimura 2004]; RAJI cell (Burkitt lymphoma cell line) [Kamimura 2004]; T-cell (isozyme PKCalpha) [Kamimura 2004]; artery [Budas 2007]; tissue distribution of PKC isozymes, overview [Li 2006]; neuroblastoma cell [Li 2006]; neuron [Li 2006]; SH-SY5Y cell [Li 2006]; JURKAT cell [Chwae 2007, Liu 2012]; T-lymphocyte (peripheral blood CD8+ T cell) [Chwae 2007]; NK-92 cell [Alvarez-Arias 2007]; colon [Bowley 2007]; crypt (from normal sigmoid colon) [Bowley 2007]; adipocyte [Sampson 2006]; adipose tissue [Sampson 2006]; cell culture (primary) [Sampson 2006]; liver [Sampson 2006, Kang 2008]; myotube (isozyme PKCbetaII) [Sampson 2006]; Caco-2 cell [Cerda 2006]; glioma cell [Kocanova 2006]; U-87MG cell [Kocanova 2006, Toita 2012]; MRC-5 cell [Baskar 2008]; tsA-201 cell [Chahine 2008]; breast [Kang 2008]; breast cancer cell (shows higher levels of PKCalpha than normal breast tissue) [Kang 2008]; Hep-G2 cell (shows higher levels of PKCalpha than normal liver tissue) [Kang 2008]; neutrophil [Freitas 2010]; SAOS-2 cell [Jokinen 2010]; CAOV-3 cell [Oyesanya 2010]; HUVEC cell [Bruns 2010]; MCF-7 cell [Raveh-Amit 2011, Pavlovic 2014]; endothelial cell [Dumont 2012]; myeloid cell line (myeloid progenitor cell line 32D.R) [Lee 2011]; COLO-357 cell [Meng 2016]; HCT-116 cell [Lee 2016]; lung cancer cell [Ninsontia 2017]; NCI-H23 cell [Ninsontia 2017]; NCI-H292 cell [Ninsontia 2017]; NCI-H460 cell [Ninsontia 2017]
Post-translational modification in Homo sapiens: phosphoprotein (phorbol 12,13-dibutyrate in the presence of dioleoylphosphatidylserine stimulates the autophosphorylation of PKD2 in a synergistic fashion. Phorbol esters also stimulate autophosphorylation of PKD2 in intact cells, C-terminal Ser876 is an in vivo phosphorylation site within PKD2 that is correlated with the activation status of the kinase) [Sturany 2001]; phosphoprotein (casein kinase 1 delta is modulated by protein kinase C alpha (PKCalpha) by site-specific phosphorylation within the kinase domain of CK1delta) [Meng 2019b]
Variants in Homo sapiens: downregulation of PKCdelta by short interfering RNA, deletion of domain C2 of PKCgamma leads to complete loss of activity, while deletion of C1 domain shows no effect on PKCgamma activity [Uchino 2004]; K371R (site-directed mutagenesis, inactive isozyme PKCbetaII mutant) [Becker 2004]; M417A (site-directed mutagenesis, utilizes the alternate cofactor N6-phenyl-ATP) [Abeyweera 2007]; K368D (site-directed mutagenesis of isozyme PKCalpha ATP-binding site, a dominant-negative mutant) [Los 2007]; siRNA knockdown of isozyme PKC-delta in Caco-2 cells leads to increased cell proliferation and apoptosis [Cerda 2006]; using a kinase dead mutant it is shown that the kinase activity of PKCdelta is not required for its inhibitory role in TCR-induced NF-kappaB activation [Liu 2012]
Subunits in Homo sapiens: x * 105000, SDS-PAGE [Sturany 2001]; x * 65000 [Selbie 1993]; x * 120000, SDS-PAGE [Mukai 1994]; x * 103925, calculation from nucleotide sequence [Mukai 1994]; PKC domain composition [Violin 2003]; x * 80000, SDS-PAGE [Ninsontia 2017]
Molecular weight in Homo sapiens: 105000 Da (x * 105000, SDS-PAGE) [Sturany 2001]; 65000 Da (x * 65000) [Selbie 1993]; 103925 Da (x * 103925, calculation from nucleotide sequence) [Mukai 1994]; 120000 Da (x * 120000, SDS-PAGE) [Mukai 1994]
pH optimum in Homo sapiens: 7.5 (assay at) [Bain 2003, Nozawa 2004, Grodsky 2006, Lopez-Sanchez 2013]; 7.2 (assay at) [Crosby 2003]; 7.4 (assay at) [Abeyweera 2007, Abeywickrama 2006]; 7.3 (assay at) [Toita 2012]
Temperature optimum in Homo sapiens: 21 °C (assay at room temperature) [Bain 2003]; 22 °C (assay at room temperature) [Crosby 2003]; 37 °C (assay at) [Becker 2004, Ranganathan 2004, Abeyweera 2007, Pavarotti 2012]; 37 °C (assay at, in vivo) [Nozawa 2004]; 30 °C (assay at) [Grodsky 2006, Alvarez-Arias 2007, Lee 2011, Lopez-Sanchez 2013]; 25 °C (assay at) [Toita 2012]
Crystal structure in Homo sapiens: purified recombinant isozyme PKCbetaII catalytic domain, residues 321-673, hanging drop vapour diffusion method, 8 mg/ml protein in 0.1 M acetamidoiminodiacetic acid, pH 6.5, and 1.7-2.3 M sodium acetate, 19°C, X-ray diffraction structure determination and analysis at 3.2 A resolution, molecular replacement, modeling [Grodsky 2006]
Cloning in Homo sapiens: expression in recombinant baculovirus-infected insect cells [Kochs 1993]; expression in recombinant baculovirus-infected insect cells, overexpression in NIH 3T3 cells or insect cells [Kochs 1993]; the 5' segment of the gene for protein kinase C beta is cloned from a human leukocyte genomic library in EMBL3 bacteriophage [Obeid 1992]; protein kinase C-epsilon E1 and E2, expression in Sf9 cells, the recombinant protein displays protein kinase C activity and phorbol ester binding activity [Basta 1992]; expression in COS cells [Chang 1993]; isolation of cDNA [Barbee 1993]; expression in the baculovirus insect-cell expression system [Aris 1993]; expression in COS1 cells [Palmer 1995]; expression in COS7 cells [Mukai 1994]; expression of GFP-tagged PKC [Violin 2003]; expression of GFP-tagged wild-type PKC isozymes in HEK-293 cells, and of GFP-tagged PKCgamma wild-type and mutants lacking the C1 or C2 domain in HEK-293 cells [Uchino 2004]; isozymes PKCbetaII and PKCbetaI are products of alternative splicing of gene PKCbeta, expression of GFP- or HA-tagged isozymes PKCbetaII, wild-type and mutant, and PKCbetaI in HEK-293 or HeLa cells [Becker 2004]; expression of full-length His-tagged isoform PKCbetaII in Spodoptera frugiperda Sf21 cells [Grodsky 2006]; expression of FLAG-tagged wild-type and mutant isozyme PLCalpha in MCF-10A human breast epithelial cells [Abeyweera 2007]; expression of wild-type and mutant isoyzem PKCalpha in COS-7 cells, co-expression of PKCalpha with diacylglycerol kinase-zeta and retinoblastoma protein in COS-7 cells [Los 2007]; co-expression of PKC isozymes and insulin in HEK-293 or CHO cells, interaction analysis, overview [Sampson 2006]; expressed in HEK-293 cells and human-derived rhabdhomyosarcoma cells [Alfa Cisse 2008]; expressed in HeLa cells [Pavarotti 2012]; expressed in COS-7 cells [Holmgren 2016]; expressed in Sf9 insect cells [Lee 2017]
Purification in Homo sapiens: partial [Kochs 1993]; partial purification of the PKC-zeta isoenzyme [Kochs 1993]; recombinant full-length enzyme by nickel affinity chromatography, proteolytic clevage of the recombinant full-length enzyme to obtain the catalytic domain, followed by anion exchange chromatography and gel filtration [Grodsky 2006]; FLAG M2 affinity resin column chromatography [Lee 2017]
Application in Homo sapiens: medicine (a phase II trial of enzastaurin is conducted to determine the 6-month progression-free survival rate in advanced non-small-cell lung cancer using Enzaustaurin: 13% of the patients have a progression-free survival for more than 6 months) [Oh 2008]; molecular biology (a technique is developed to detect PKCalpha activity in a cancerous cell lysate through the simple measurement of fluorescence intensity. The principle of this methodology is based on a fluorescence increase associated with polyion complex dissociation due to phosphorylation by PKCalpha) [Toita 2012]

References:
[Kemp 1991] Kemp, B.E.; Pearson, R.B.; House, M. Pseudosubstrate-based peptide inhibitors (1991), Methods Enzymol., 201, 287-304.
[Sturany 2001] Sturany, S.; Van Lint, J.; Muller, F.; Wilda, M.; Hameister, H.; Hocker, M.; Brey, A.; Gern, U.; Vandenheede, J.; Gress, T.; Adler, G.; Seufferlein, T. Molecular cloning and characterization of the human protein kinase D2. A novel member of the protein kinase D family of serine threonine kinases (2001), J. Biol. Chem., 276, 3310-3318.
[Zhang 2000] Zhang, Q.H.; Ye, M.; Wu, X.Y.; et al. Cloning and functional analysis of cDNAs with open reading frames for 300 previously undefined genes expressed in CD34+ hematopoietic stem/progenitor cells (2000), Genome Res., 10, 1546-1560.
[Kochs 1993] Kochs, G.; Hummel, R.; Meyer, D.; Hug, H.; Marme, D.; Sarre, T.F. Activation and substrate specificity of the human protein kinase C alpha and zeta isoenzymes (1993), Eur. J. Biochem., 216, 597-606.
[Obeid 1992] Obeid, L.M.; Blobe, G.C.; Karolak, L.A.; Hannun, Y.A. Cloning and characterization of the major promoter of the human protein kinase C beta gene. Regulation by phorbol esters (1992), J. Biol. Chem., 267, 20804-20810.
[McSwine-Kennick 1991] McSwine-Kennick, R.L.; McKeegan, E.M.; Johnson, M.D.; Morin, M.J. Phorbol diester-induced alterations in the expression of protein kinase C isozymes and their mRNAs. Analysis in wild-type and phorbol diester-resistant HL-60 cell clones (1991), J. Biol. Chem., 266, 15135-15143.
[Bacher 1992] Bacher, N.; Zisman, Y.; Berent, E.; Livneh, E. Isolation and characterization of PKC-L, a new member of the protein kinase C-related gene family specifically expressed in lung, skin, and heart (1992), Mol. Cell. Biol., 12, 1404.
[Bacher 1991] Bacher, N.; Zisman, Y.; Berent, E.; Livneh, E. Isolation and characterization of PKC-L, a new member of the protein kinase C-related gene family specifically expressed in lung, skin, and heart (1991), Mol. Cell. Biol., 11, 126-133.
[Selbie 1993] Selbie, L.A.; Schmitz-Peiffer, C.; Sheng, Y.; Biden, T.J. Molecular cloning and characterization of PKC iota, an atypical isoform of protein kinase C derived from insulin-secreting cells (1993), J. Biol. Chem., 268, 24296-24302.
[Basta 1992] Basta, P.; Strickland, M.B.; Holmes, W.; Loomis, C.R.; Ballas, L.M.; Burns, D.J. Sequence and expression of human protein kinase C-epsilon (1992), Biochim. Biophys. Acta, 1132, 154-160.
[Chang 1993] Chang, J.D.; Xu, Y.; Raychowdhury, M.K.; Ware, J.A. Molecular cloning and expression of a cDNA encoding a novel isoenzyme of protein kinase C (nPKC). A new member of the nPKC family expressed in skeletal muscle, megakaryoblastic cells, and platelets (1993), J. Biol. Chem., 268, 14208-14214.
[Baier 1993] Baier, G.; Telford, D.; Giampa, L.; Coggeshall, K.M.; Baier-Bitterlich, G.; Isakov, N.; Altman, A. Molecular cloning and characterization of PKC theta, a novel member of the protein kinase C (PKC) gene family expressed predominantly in hematopoietic cells (1993), J. Biol. Chem., 268, 4997-5004.
[Barbee 1993] Barbee, J.L.; Deutscher, S.L.; Loomis, C.R.; Burns, D.J. The cDNA sequence encoding human protein kinase C-zeta (1993), Gene, 132, 305-306.
[Aris 1993] Aris, J.P.; Basta, P.V.; Holmes, W.D.; Ballas, L.M.; Moomaw, C.; Rankl, N.B.; Blobel, G.; Loomis, C.R.; Burns, D.J. Molecular and biochemical characterization of a recombinant human PKC-delta family member (1993), Biochim. Biophys. Acta, 1174, 171-181.
[Johannes 1994] Johannes, F.J.; Prestle, J.; Eis, S.; Oberhagemann, P.; Pfizenmaier, K. PKCu is a novel, atypical member of the protein kinase C family (1994), J. Biol. Chem., 269, 6140-6148.
[Palmer 1995] Palmer, R.H.; Ridden, J.; Parker, P.J. Cloning and expression patterns of two members of a novel protein-kinase-C-related kinase family (1995), Eur. J. Biochem., 227, 344-351.
[Mukai 1994] Mukai, H.; Ono, Y. A novel protein kinase with leucine zipper-like sequences: its catalytic domain is highly homologous to that of protein kinase C (1994), Biochem. Biophys. Res. Commun., 199, 897-904.
[Meyer 2005] Meyer, M.C.; Kell, P.J.; Creer, M.H.; McHowat, J. Calcium-independent phospholipase A2 is regulated by a novel protein kinase C in human coronary artery endothelial cells (2005), Am. J. Physiol., 288, C475-482.
[Bain 2003] Bain, J.; McLauchlan, H.; Elliott, M.; Cohen, P. The specificities of protein kinase inhibitors: an update (2003), Biochem. J., 371, 199-204.
[Violin 2003] Violin, J.D.; Newton, A.C. Pathway illuminated: visualizing protein kinase C signaling (2003), IUBMB Life, 55, 653-660.
[Crosby 2003] Crosby, D.; Poole, A.W. Physical and functional interaction between protein kinase C delta and Fyn tyrosine kinase in human platelets (2003), J. Biol. Chem., 278, 24533-24541.
[Chen 2004] Chen, J.S.; Exton, J.H. Regulation of phospholipase D2 activity by protein kinase Calpha (2004), J. Biol. Chem., 279, 22076-22083.
[Uchino 2004] Uchino, M.; Sakai, N.; Kashiwagi, K.; Shirai, Y.; Shinohara, Y.; Hirose, K.; Iino, M.; Yamamura, T.; Saito, N. Isoform-specific phosphorylation of metabotropic glutamate receptor 5 by protein kinase C (PKC) blocks Ca2+ oscillation and oscillatory translocation of Ca2+-dependent PKC (2004), J. Biol. Chem., 279, 2254-2261.
[Becker 2004] Becker, K.P.; Hannun, Y.A. Isoenzyme-specific translocation of protein kinase C (PKC)betaII and not PKCbetaI to a juxtanuclear subset of recycling endosomes: involvement of phospholipase D (2004), J. Biol. Chem., 279, 28251-28256.
[Ranganathan 2004] Ranganathan, S.; Liu, C.X.; Migliorini, M.M.; Von Arnim, C.A.; Peltan, I.D.; Mikhailenko, I.; Hyman, B.T.; Strickland, D.K. Serine and threonine phosphorylation of the low density lipoprotein receptor-related protein by protein kinase Calpha regulates endocytosis and association with adaptor molecules (2004), J. Biol. Chem., 279, 40536-40544.
[Nozawa 2004] Nozawa, Y.; Nishihara, K.; Akizawa, Y.; Orimoto, N.; Nakano, M.; Uji, T.; Ajioka, H.; Kanda, A.; Matsuura, N.; Kiniwa, M. Protein kinase C activation by Helicobacter pylori in human gastric epithelial cells limits interleukin-8 production through suppression of extracellular signal-regulated kinase (2004), J. Pharmacol. Sci., 94, 233-239.
[Spitaler 2004] Spitaler, M.; Cantrell, D.A. Protein kinase C and beyond (2004), Nat. Immunol., 5, 785-790.
[Kamimura 2004] Kamimura, K.; Hojo, H.; Abe, M. Characterization of expression of protein kinase C isozymes in human B-cell lymphoma: Relationship between its expression and prognosis (2004), Pathol. Int., 54, 224-230.
[Budas 2007] Budas, G.R.; Koyanagi, T.; Churchill, E.N.; Mochly-Rosen, D. Competitive inhibitors and allosteric activators of protein kinase C isoenzymes: a personal account and progress report on transferring academic discoveries to the clinic (2007), Biochem. Soc. Trans., 35, 1021-1026.
[Grodsky 2006] Grodsky, N.; Li, Y.; Bouzida, D.; Love, R.; Jensen, J.; Nodes, B.; Nonomiya, J.; Grant, S. Structure of the catalytic domain of human protein kinase C beta II complexed with a bisindolylmaleimide inhibitor (2006), Biochemistry, 45, 13970-13981.
[Abeyweera 2007] Abeyweera, T.P.; Rotenberg, S.A. Design and characterization of a traceable protein kinase Calpha (2007), Biochemistry, 46, 2364-2370.
[Los 2007] Los, A.P.; de Widt, J.; Topham, M.K.; van Blitterswijk, W.J.; Divecha, N. Protein kinase C inhibits binding of diacylglycerol kinase-zeta to the retinoblastoma protein (2007), Biochim. Biophys. Acta, 1773, 352-357.
[Abeywickrama 2006] Abeywickrama, C.; Rotenberg, S.A.; Baker, A.D. Inhibition of protein kinase C by dequalinium analogues: structure-activity studies on head group variations (2006), Bioorg. Med. Chem., 14, 7796-7803.
[Li 2006] Li, J.; Qu, Y.; Zu, P.; Han, S.; Gao, G.; Xu, Q.; Fang, L. Increased isoform-specific membrane translocation of conventional and novel protein kinase C in human neuroblastoma SH-SY5Y cells following prolonged hypoxia (2006), Brain Res., 1093, 25-32.
[Chwae 2007] Chwae, Y.J.; Lee, J.M.; Kim, E.J.; Lee, S.T.; Soh, J.W.; Kim, J. Activation-induced upregulation of inhibitory killer Ig-like receptors is regulated by protein kinase C (2007), Immunol. Cell Biol., 85, 220-228.
[Alvarez-Arias 2007] Alvarez-Arias, D.A.; Campbell, K.S. Protein kinase C regulates expression and function of inhibitory killer cell Ig-like receptors in NK cells (2007), J. Immunol., 179, 5281-5290.
[Bowley 2007] Bowley, K.A.; Linley, J.E.; Robins, G.G.; Kopanati, S.; Hunter, M.; Sandle, G.I. Role of protein kinase C in aldosterone-induced non-genomic inhibition of basolateral potassium channels in human colonic crypts (2007), J. Steroid Biochem. Mol. Biol., 104, 45-52.
[Sampson 2006] Sampson, S.R.; Cooper, D.R. Specific protein kinase C isoforms as transducers and modulators of insulin signaling (2006), Mol. Genet. Metab., 89, 32-47.
[Cerda 2006] Cerda, S.R.; Mustafi, R.; Little, H.; Cohen, G.; Khare, S.; Moore, C.; Majumder, P.; Bissonnette, M. Protein kinase C delta inhibits Caco-2 cell proliferation by selective changes in cell cycle and cell death regulators (2006), Oncogene, 25, 3123-3138.
[Kocanova 2006] Kocanova, S.; Hornakova, T.; Hritz, J.; Jancura, D.; Chorvat, D.; Mateasik, A.; Ulicny, J.; Refregiers, M.; Maurizot, J.C.; Miskovsky, P. Characterization of the interaction of hypericin with protein kinase C in U-87 MG human glioma cells (2006), Photochem. Photobiol., 82, 720-728.
[Baskar 2008] Baskar, R.; Balajee, A.S.; Geard, C.R.; Hande, M.P. Isoform-specific activation of protein kinase C in irradiated human fibroblasts and their bystander cells (2008), Int. J. Biochem. Cell Biol., 40, 125-134.
[Caunt 2008] Caunt, C.J.; Rivers, C.A.; Conway-Campbell, B.L.; Norman, M.R.; McArdle, C.A. Epidermal growth factor receptor and protein kinase C signaling to ERK2: Spatiotemporal regulation of ERK2 by dual specificity phosphatases (2008), J. Biol. Chem., 283, 6241-6252.
[Oh 2008] Oh, Y.; Herbst, R.S.; Burris, H.; Cleverly, A.; Musib, L.; Lahn, M.; Bepler, G. Enzastaurin, an oral serine/threonine kinase inhibitor, as second- or third-line therapy of non-small-cell lung cancer (2008), J. Clin. Oncol., 26, 1135-1141.
[Alfa Cisse 2008] Alfa Cisse, M.; Louis, K.; Braun, U.; Mari, B.; Leitges, M.; Slack, B.E.; Fisher, A.; Auberger, P.; Checler, F.; Vincent, B. Isoform-specific contribution of protein kinase C to prion processing (2008), Mol. Cell. Neurosci., 39, 400-410.
[Chahine 2008] Chahine, M.; Qu, Y.; Mancarella, S.; Boutjdir, M. Protein kinase C activation inhibits alpha1D L-type Ca channel: a single-channel analysis (2008), Pflugers Arch., 455, 913-919.
[Kang 2008] Kang, J.H.; Asai, D.; Yamada, S.; Toita, R.; Oishi, J.; Mori, T.; Niidome, T.; Katayama, Y. A short peptide is a protein kinase C (PKC) alpha-specific substrate (2008), Proteomics, 8, 2006-2011.
[Conner 2010] Conner, M.T.; Conner, A.C.; Brown, J.E.; Bill, R.M. Membrane trafficking of aquaporin 1 is mediated by protein kinase C via microtubules and regulated by tonicity (2010), Biochemistry, 49, 821-823.
[Freitas 2010] Freitas, M.; Porto, G.; Lima, J.L.; Fernandes, E. Zinc activates neutrophils oxidative burst (2010), Biometals, 23, 31-41.
[Jokinen 2010] Jokinen, J.; White, D.J.; Salmela, M.; Huhtala, M.; Kaepylae, J.; Sipilae, K.; Puranen, J.S.; Nissinen, L.; Kankaanpaeae, P.; Marjomaeki, V.; Hyypiae, T.; Johnson, M.S.; Heino, J. Molecular mechanism of alpha2beta1 integrin interaction with human echovirus 1 (2010), EMBO J., 29, 196-208.
[Martin 2010] Martin, P.; Pognonec, P. ERK and cell death: cadmium toxicity, sustained ERK activation and cell death (2010), FEBS J., 277, 39-46.
[Cai 2010] Cai, J.; Crotty, T.M.; Reichert, E.; Carraway, K.L.; Stafforini, D.M.; Topham, M.K. Diacylglycerol kinase (delta) and protein kinase Calpha modulate epidermal growth factor receptor abundance and degradation through ubiquitin-specific protease 8 (2010), J. Biol. Chem., 285, 6952-6959.
[Oyesanya 2010] Oyesanya, R.A.; Greenbaum, S.; Dang, D.; Lee, Z.; Mukherjee, A.; Wu, J.; Dent, P.; Fang, X. Differential requirement of the epidermal growth factor receptor for G protein-mediated activation of transcription factors by lysophosphatidic acid (2010), Mol. Cancer, 9, 8-8.
[Bruns 2010] Bruns, A.F.; Herbert, S.P.; Odell, A.F.; Jopling, H.M.; Hooper, N.M.; Zachary, I.C.; Walker, J.H.; Ponnambalam, S. Ligand-stimulated VEGFR2 signaling is regulated by co-ordinated trafficking and proteolysis (2010), Traffic, 11, 161-174.
[Toita 2012] Toita, R.; Mori, T.; Naritomi, Y.; Kang, J.H.; Shiosaki, S.; Niidome, T.; Katayama, Y. Fluorometric detection of protein kinase Calpha activity based on phosphorylation-induced dissociation of a polyion complex (2012), Anal. Biochem., 424, 130-136.
[Raveh-Amit 2011] Raveh-Amit, H.; Hai, N.; Rotem-Dai, N.; Shahaf, G.; Gopas, J.; Livneh, E. Protein kinase Ceta activates NF-kappaB in response to camptothecin-induced DNA damage (2011), Biochem. Biophys. Res. Commun., 412, 313-317.
[Dumont 2012] Dumont, O.; Mylroie, H.; Bauer, A.; Calay, D.; Sperone, A.; Thornton, C.; Hamdulay, S.S.; Ali, N.; Boyle, J.J.; Choo, J.R.; Samarel, A.M.; Haskard, D.O.; Randi, A.M.; Evans, P.C.; Mason, J.C. Protein kinase Cepsilon activity induces anti-inflammatory and anti-apoptotic genes via an ERK1/2- and NF-kappaB-dependent pathway to enhance vascular protection (2012), Biochem. J., 447, 193-204.
[Pavarotti 2012] Pavarotti, M.; Capmany, A.; Vitale, N.; Colombo, M.I.; Damiani, M.T. Rab11 is phosphorylated by classical and novel protein kinase C isoenzymes upon sustained phorbol ester activation (2012), Biol. Cell, 104, 102-115.
[Liu 2012] Liu, Y.; Song, R.; Gao, Y.; Li, Y.; Wang, S.; Liu, H.Y.; Wang, Y.; Hu, Y.H.; Shu, H.B. Protein kinase C-delta negatively regulates T cell receptor-induced NF-?B activation by inhibiting the assembly of CARMA1 signalosome (2012), J. Biol. Chem., 287, 20081-20087.
[Lee 2011] Lee, A. The role of atypical protein kinase C in CSF-1-dependent Erk activation and proliferation in myeloid progenitors and macrophages (2011), PLoS ONE, 6, e25580.
[Lopez-Sanchez 2013] Lopez-Sanchez, I.; Garcia-Marcos, M.; Mittal, Y.; Aznar, N.; Farquhar, M.G.; Ghosh, P. Protein kinase C-theta (PKCtheta) phosphorylates and inhibits the guanine exchange factor, GIV/Girdin (2013), Proc. Natl. Acad. Sci. USA, 110, 5510-5515.
[Van Wandelen 2013] Van Wandelen, L.; Van Ameijde, J.; Ismail-Ali, A.; Van Ufford, H.; Vijftigschild, L.; Beekman, J.; Martin, N.; Ruijtenbeek, R.; Liskamp, R. Cell-penetrating bisubstrate-based protein kinase C inhibitors (2013), ACS Chem. Biol., 8, 1479-1487.
[Meng 2016] Meng, Z.; Bischof, J.; Ianes, C.; Henne-Bruns, D.; Xu, P.; Knippschild, U. CK1delta kinase activity is modulated by protein kinase C alpha (PKCalpha)-mediated site-specific phosphorylation (2016), Amino Acids, 48, 1185-1197.
[Lee 2016] Lee, Y.H.; Park, J.W.; Bae, Y.S. Regulation of protein kinase CK2 catalytic activity by protein kinase C and phospholipase D2 (2016), Biochimie, 121, 131-139.
[Pavlovic 2014] Pavlovic, Z.; Zhu, L.; Pereira, L.; Singh, R.; Cornel, R.; Bakovic, M. Isoform-specific and protein kinase C-mediated regulation of CTP:phosphoethanolamine cytidylyltransferase phosphorylation (2014), J. Biol. Chem., 289, 9053-9064.
[Ninsontia 2017] Ninsontia, C.; Phiboonchaiyanan, P.P.; Kiratipaiboon, C.; Chanvorachote, P. Zinc suppresses stem cell properties of lung cancer cells through protein kinase C-mediated beta-catenin degradation (2017), Am. J. Physiol. Cell Physiol., 312, C487-C499 .
[Meng 2019a] Meng, Z.; B hm, T.; Xu, P.; Henne-Bruns, D.; Peifer, C.; Witt, L.; Knippschild, U.; Bischof, J. Kinase activity of casein kinase 1 delta (CK1delta)is modulated by protein kinase C alpha (PKCalpha) by site-specific phosphorylation within the kinase domain of CK1delta (2019), Biochim. Biophys. Acta, 1867, 710-721 .
[Meng 2019b] Meng, Z.; Böhm, T.; Xu, P.; Henne-Bruns, D.; Peifer, C.; Witt, L.; Knippschild, U.; Bischof, J. Kinase activity of casein kinase 1 delta (CK1delta) is modulated by protein kinase Calpha (PKCalpha) by site-specific phosphorylation within the kinase domain of CK1delta (2019), Biochim. Biophys. Acta Proteins Proteom., 1867, 710-721 .
[Holmgren 2016] Holmgren, C.; Cornmark, L.; Lonne, G.K.; Masoumi, K.C.; Larsson, C. Molecular characterization of protein kinase C delta (PKCdelta)-Smac interactions (2016), BMC Biochem., 17, 11 .
[Lee 2017] Lee, S.; Devamani, T.; Song, H.D.; Sandhu, M.; Larsen, A.; Sommese, R.; Jain, A.; Vaidehi, N.; Sivaramakrishnan, S. Distinct structural mechanisms determine substrate affinity and kinase activity of protein kinase Calpha (2017), J. Biol. Chem., 292, 16300-16309 .